MNXR180782: phospholipid: diacylglycerol acyltransferase (16:0)

Reaction: 1,2-Diacyl-sn-glycerol (1-hexadecanoyl,2-(11Z)-octadecenoyl, 16:0/18:1(11Z)) + 1-(11Z)-octadecenoyl,2-hexadecanoyl-sn-glycerol 3-phosphate = TG(16:0/18:1(11Z)/16:0) + 1-octadec-11-enoyl-sn-glycerol 3-phosphate
Not balanced or not checked.

The same reaction in each source database:
- ModelSEED rxn35021 (phospholipid: diacylglycerol acyltransferase (16:0); R_PLDAGAT16018111Z1601): 1,2-Diacyl-sn-glycerol (1-hexadecanoyl,2-(11Z)-octadecenoyl, 16:0/18:1(11Z)) + 1-(11Z)-octadecenoyl,2-hexadecanoyl-sn-glycerol 3-phosphate = 1-octadec-11-enoyl-sn-glycerol 3-phosphate + Triacylglycerol (16:0/18:1(11Z)/16:0)
